Nucleosome_H2A.Z.1 variant
Type: complex
Organism: Homo sapiens
Identifier: SIGNOR-C322
Members: H2BC11, H2AZ1, H4C1, H3C1

Targets:
Nucleosome_H2A.Z.1 variant (complex) up-regulates Chromatine_condensation (phenotype) (indirect). PMID 24311584
Nucleosome_H2A.Z.1 variant (complex) down-regulates Transcritpional_activation (phenotype) (indirect). PMID 15623580